Beta-D-Glucans (cpd22448) in ModelSEED biochemistry

Synonyms: a beta-D glucan

MetaCyc Beta-D-Glucans

Formed in:
- Beta-D-glucan-w-C-3-substitution <=> 2 Beta-D-Glucans (rxn17978, EC 3.2.1.6)
- H2O [inside] + ATP [inside] + Beta-D-Glucans [inside] => ADP [inside] + Phosphate [inside] + H+ [inside] + Beta-D-Glucans [outside] (rxn18690, EC 3.6.3.42, 7.5.2.d)
- H2O + Beta-D-glucan-w-C-3-substitution <=> 2 Beta-D-Glucans (rxn47228, EC 3.2.1.6)